Regulon: Purine regulon
Species: Staphylococcus epidermidis ATCC 12228
Database: RegPrecise 3
Biological process: Purine metabolism
Effector: Adenine; Guanine
Regulator family: RF00167
Regulog: Purine - Staphylococcaceae
Regulator type: RNA regulatory element
Size: 4 genes in 1 operons
Method: comparative genomics reconstruction; positions are relative to the first gene's start codon

Regulated operons:
- xpt-pbuX-guaB-guaA. Element: TCATAAAATAATTTA... at -386 (score 80.1). Genes: xpt (SE2350): Xanthine phosphoribosyltransferase (EC 2.4.2.22); pbuX (SE2349): Xanthine permease; guaB (SE2348): Inosine-5'-monophosphate dehydrogenase (EC 1.1.1.205); guaA (SE2347): GMP synthase [glutamine-hydrolyzing] (EC 6.3.5.2).
